# fructokinase (At2g31390, UniProt Q9SID0)

Organism: Arabidopsis thaliana
EC: 2.7.1.4

## Function
Fructokinase is an enzyme found in the cytosol that uses ATP to catalyze the conversion of D-fructose into D-fructose 6-phosphate. In Arabidopsis thaliana, there are 8 genes that encode probable fructokinases (At2g31390, At1g06030, At1g06020, At3g59480, At4g10260, At1g66430, At5g51830, At1g50390).

## Reactions catalysed
D-Fructose + Adenosine triphosphate => β-D-Fructose 6-phosphate + Adenosine diphosphate